Pathway figure: iNOS pathway
Paper: Main roads to melanoma. Giuseppe Palmieri, et al. J Transl Med. 2009;7:86-86. PMC2770476, F3
Automatic matches of the figure's words to Homo sapiens gene names (unchecked): TNF, CALM3, IRF1, CHUK, CALM2, NFKB2, REL, RELA, IKBKB, CALM1, NFKB1, IKBKG, IRF6, RELB

Caption: iNOS pathway. The functional correlation between the IRF1-activating events (mainly, through an induction regulated by NF-kB, TNF-α, and INF-γ mediators) and expression levels of iNOS is shown. CALM, calmodulin; IkB, inhibitor of kB protein; IKK, inhibitor-of-kB-protein kinase; IRF1, interferon regulatory factor-1; LPS, lipopolysaccharide; NO, nitric oxide; STAT1, signal transducer and activator of transcription 1.
